Pathway figure: AMPK–WDR24–NPRL2 signaling pathway and its involvement in DNA repair processes following RT
Paper: Radiation-induced nuclear translocation of NPRL2 hijacks E3 ubiquitin ligases to enhance DNA repair via the AMPK/WDR24 axis, contributing to CRC radioresistance. Xuecen Wang, et al. Acta Pharm Sin B. 2026 Jan;16(1). PMC12828144, F6
Candidate Homo sapiens genes, from OCR of the figure and alias matching: WDR24, MIOS, SEC13, SEH1L, WDR59, NPRL2, RNF8, HERC2, BRCA1, NPRL3, BARD1, DEPDC5

Caption: The AMPK–WDR24–NPRL2 signaling pathway and its involvement in DNA repair processes following RT. Upon IR exposure, AMPK is activated and phosphorylates WDR24, leading to its dissociation from the GATOR2 complex (composed of MIOS, Sec13, WDR59, and SEH1L). This promotes the association of WDR24 with the GATOR1 complex (NPRL2, DEPDC5, NPRL3), facilitating the nuclear translocation of NPRL2. Once in the nucleus, NPRL2 interacts with E3 ubiquitin ligases such as HERC2 and RNF8. These interactions inhibit the ubiquitination activity of HERC2 and RNF8, particularly affecting proteins involved in the HR-mediated DNA repair (e.g., BRCA1–BARD1) and NHEJ-mediated DNA repair (e.g., Ku70–Ku80). This disruption of E3 ligase activity supports the preservation of DNA damage repair homeostasis, contributing to radiotherapy resistance in CRC cells
